Proposed pathway of anti-tumor effects of propofol on lung cancer A549 cells
Propofol suppresses growth, migration and invasion of A549 cells by down-regulation of miR-372. Hai Sun, et al. BMC Cancer. 2018;18:1252. PMC6295097, F7

Text mining of the figure suggests these Homo sapiens genes: CTNNB1, MIR372, MTOR
